The NHEJ pathways
Gene editing and CRISPR-dependent homology-mediated end joining. Brian L. Ruis, et al. Exp Mol Med. 2025 Jul;57(7). PMC12322213, F1

A DSB is introduced into a functional (smiley face) locus of human genomic DNA designated as YFG, which temporarily inactivates it (frowny face). The chromosomal DSB can be repaired by either of two end joining pathways: either C-NHEJ, which requires the factors Ku, DNA-PKcs and LIG4, or via A-NHEJ, which requires the factors POLQ and LIG1/3. Because both of these pathways can be error prone, they can generate insertions and deletions (‘indels’, red bar) that cause out-of-frame mutations and result in the permanent inactivation of the gene (frowny face) following completion of repair

Possible Homo sapiens genes, matched automatically to the figure's text: LIG4, POLQ, LIG3, LIG1
